RHEA:79459: (2E,6E,10E)-geranylgeranyl diphosphate = sobralene + diphosphate

Left side:
- (2E,6E,10E)-geranylgeranyl diphosphate [2-trans,6-trans,10-trans-geranylgeranyl diphosphate(3−)]: CHEBI:58756; formula C20H33O7P2, charge -3; SMILES CC(C)=CCC/C(C)=C/CC/C(C)=C/CC/C(C)=C/COP(=O)([O-])OP(=O)([O-])[O-]
Right side:
- sobralene: CHEBI:229939; formula C20H32, charge 0; SMILES CC1=C2C/C=C(/C)CCC/C(C)=C\CC(CC1)C2(C)C
- diphosphate [diphosphate(3−)]: CHEBI:33019; formula HO7P2, charge -3; SMILES O=P([O-])([O-])OP(=O)([O-])O
Reaction SMILES (left to right): CC(C)=CCC/C(C)=C/CC/C(C)=C/CC/C(C)=C/COP(=O)([O-])OP(=O)([O-])[O-]>>CC1=C2C/C=C(/C)CCC/C(C)=C\CC(CC1)C2(C)C.O=P([O-])([O-])OP(=O)([O-])O
Status: approved, chemically balanced.

Literature: PMID:38470919
